MNXR112357: R08865

Reaction: hydroxymethylphosphonate (MNXM5787) = Formylphosphonate (MNXM7671)
Not balanced or not checked.
Compounds:
- hydroxymethylphosphonate (MNXM5787; chebi:71199), CH4O4P, charge -1, SMILES [H]OC([H])([H])P(=O)([O-])O[H]
- Formylphosphonate (MNXM7671; chebi:81399), CH3O4P, charge 0, SMILES [H]OP(=O)(O[H])C([H])=O

The same reaction in each source database:
- KEGG R08865: Hydroxymethylphosphonate <=> Formylphosphonate
- ModelSEED rxn15829 (R08865): Hydroxymethylphosphonate = 3 H+ + Formylphosphonate
